# Sodium/bile acid and sulphated solute cotransporter 1
Class: transporter
Family: SLC10 family of sodium-bile acid co-transporters
Genes: human SLC10A1; mouse Slc10a1; rat Slc10a1

Ligands:
Approved drug: cyclosporin A (inhibitor, inhibition, non-selective; pIC50 6.0; human; PMID 10565843)
Approved drug: cyclosporin A (inhibitor, inhibition, non-selective; pKi 5.1; human; PMID 23339484)
Approved drug: irbesartan (inhibitor, inhibition, non-selective; pKi 4.9; human; PMID 23339484)
Approved drug: ursodeoxycholic acid (inhibitor, inhibition; pIC50 5.4; human; PMID 10565843)
Approved drug: bulevirtide (binding; human)
(+)-propranolol (inhibitor, inhibition, non-selective; pIC50 5.3; human; PMID 10565843)
propranolol (inhibitor, inhibition, non-selective; pIC50 8.2; human; PMID 10565843)

Rank order of potency: tauroursodeoxycholic acid, taurocholic acid, taurochenodeoxycholic acid > glycocholic acid > cholic acid (Human)